EC 3.4.24.27, thermolysin (SABIO-RK enzyme)
Other names: Bacillus thermoproteolyticus neutral proteinase; thermoase; thermoase Y10; TLN
Class: Hydrolases > Acting on peptide bonds (peptide hydrolases) > Metalloendopeptidases

Reactions measured:
- H2O + Z-Phe-Leu-Ala-OH <-> Leu-Ala-OH + Benzyloxycarbonyl-Phe
- H2O + Benzyloxycarbonyl-Gly-Leu-NH2 <-> Leucinamide + Benzyloxycarbonyl-Gly
- H2O + Benzyloxycarbonyl-Gly-Leu-Gly <-> Benzyloxycarbonyl-Gly + L-Leucylglycine
- H2O + Benzyloxycarbonyl-Gly-Leu-Ala <-> Leu-Ala + Benzyloxycarbonyl-Gly
- H2O + Benzyloxycarbonyl-Gly-Leu-D-Ala <-> Benzyloxycarbonyl-Gly + Leu-D-Ala
- H2O + Benzyloxycarbonyl-Gly-Leu-Leu <-> Benzyloxycarbonyl-Gly + Leu-Leu
- H2O + Benzyloxycarbonyl-Gly-Leu-Phe <-> Leu-Phe + Benzyloxycarbonyl-Gly
- H2O + Benzyloxycarbonyl-Gly-Leu-Gly-Gly <-> Leu-Gly-Gly + Benzyloxycarbonyl-Gly
- H2O + Benzyloxycarbonyl-Gly-Leu-Gly-Ala <-> Benzyloxycarbonyl-Gly + Leu-Gly-Ala
- H2O + Benzyloxycarbonyl-Gly-Leu-Gly-D-Ala <-> Benzyloxycarbonyl-Gly + Leu-Gly-D-Ala
- H2O + Benzyloxycarbonyl-Gly-Leu-Gly-Phe <-> Benzyloxycarbonyl-Gly + Leu-Gly-Phe
- H2O + Benzyloxycarbonyl-Ala-Leu-Ala <-> Leu-Ala + Benzyloxycarbonyl-Ala
- H2O + Benzyloxycarbonyl-Phe-Leu-Ala <-> Leu-Ala + Benzyloxycarbonyl-Phe
- H2O + Benzyloxycarbonyl-Gly-Gly-Leu-Ala <-> Leu-Ala + Benzyloxycarbonyl-Gly-Gly
- H2O + Benzyloxycarbonyl-Ala-Gly-Leu-Ala <-> Leu-Ala + Benzyloxycarbonyl-Ala-Gly
- H2O + Benzyloxycarbonyl-D-Ala-Gly-Leu-Ala <-> Leu-Ala + Benzyloxycarbonyl-D-Ala-Gly
- H2O + Benzyloxycarbonyl-Phe-Gly-Leu-Ala <-> Leu-Ala + Benzyloxycarbonyl-Phe-Gly
- H2O + Phe-Gly-Leu-Ala <-> Phe-Gly + Leu-Ala
- H2O + Benzyloxycarbonyl-Ala-Gly-Gly-Leu-Ala <-> Leu-Ala + Benzyloxycarbonyl-Ala-Gly-Gly
- H2O + Benzyloxycarbonyl-D-Ala-Gly-Gly-Leu-Ala <-> Leu-Ala + Benzyloxycarbonyl-D-Ala-Gly-Gly
- H2O + Benzyloxycarbonyl-Gly-Ser-NH2 <-> Benzyloxycarbonyl-Gly + Serinamide
- H2O + Benzyloxycarbonyl-Gly-Ala-NH2 <-> L-Alaninamide + Benzyloxycarbonyl-Gly
- H2O + Benzyloxycarbonyl-Gly-Val-NH2 <-> Benzyloxycarbonyl-Gly + Valinamide
- H2O + Benzyloxycarbonyl-Gly-Ile-NH2 <-> Benzyloxycarbonyl-Gly + Isoleucinamide
- H2O + Benzyloxycarbonyl-Gly-Phe-NH2 <-> L-Phenylalaninamide + Benzyloxycarbonyl-Gly
- H2O + Benzyloxycarbonyl-Gly-Tyr-NH2 <-> Benzyloxycarbonyl-Gly + Tyrosinamide
- H2O + Benzyloxycarbonyl-Tyr-Gly-NH2 <-> Glycine amide + Benzyloxycarbonyl-Tyr
- H2O + Benzyloxycarbonyl-Tyr-Ser-NH2 <-> Serinamide + Benzyloxycarbonyl-Tyr
- H2O + Benzyloxycarbonyl-Phe-Gly-Ala <-> Gly-Ala + Benzyloxycarbonyl-Phe
- H2O + Benzyloxycarbonyl-Phe-Ser-Ala <-> Benzyloxycarbonyl-Phe + Ser-Ala
- H2O + Benzyloxycarbonyl-Phe-Ala-Ala <-> Ala-Ala + Benzyloxycarbonyl-Phe
- H2O + Benzyloxycarbonyl-Phe-Val-Ala <-> Benzyloxycarbonyl-Phe + Val-Ala
- H2O + Benzyloxycarbonyl-Phe-Ile-Ala <-> Benzyloxycarbonyl-Phe + Ile-Ala
- H2O + Benzyloxycarbonyl-Phe-Phe-Ala <-> Phe-Ala + Benzyloxycarbonyl-Phe
- H2O + Benzyloxycarbonyl-Phe-Tyr-Ala <-> Tyr-Ala + Benzyloxycarbonyl-Phe
- H2O + Benzyloxycarbonyl-Phe-Gly-Gly-Leu-Ala <-> Leu-Ala + Benzyloxycarbonyl-Phe-Gly-Gly
- H2O + Phe-Gly-Gly-Leu-Ala <-> Phe-Gly-Gly + Leu-Ala
- H2O + Benzyloxycarbonyl-Gly-Pro-Leu-Gly <-> Z-Gly-Pro + L-Leucylglycine
- H2O + Z-Gly-Pro-Leu-Gly-Pro <-> Z-Gly-Pro + Leu-Gly-Pro